Detoxification mechanism (path a) and biosynthetic pathway of MSH (path b)
Structures and Mechanisms of the Mycothiol Biosynthetic Enzymes. Fan Fan, et al. Curr Opin Chem Biol. ;13(4):444-452. PMC2749902, Scheme 1

Candidate Homo sapiens genes, from OCR of the figure and alias matching: MFAP1
